Organism: Homo sapiens
Source: HPA subcellular, additional location

Members (3):
- SUMO2, SUMO3, SUMO4

Category: Calyx;Connecting piece;Flagellar centriole